mmu-miR-3065-5p
Mus musculus, miRTarBase

Content: experimentally tested microRNA to target interactions; genes are those of the organism named

Weak evidence from HITS-CLIP, PMID 21258322 (39):
Gucy2c, Nhsl2, Dis3l, Fubp3, Hycc2, Sdad1, Creb3l2, Prrg4, Ncam1, Tmem245, Rnf150, Ston1, Igf1, Slc14a2, Stxbp5l, Nudt11, Deptor, Itsn1, Phc3, Rs1, Cd33, Tmco1, Ints7, Tlr3, Tmem229a,
Kcnh1, Ms4a6b, Trerf1, Ftsj1, Hmg20a, Sh2d4a, S1pr3, Sertad3, Cnnm3, Senp8, Rmi2, Naaa, Samd8, Fgf13

Weak evidence from HITS-CLIP, PMID 23142080 (3):
Ankrd29, Zfp92, Ncapg2

Weak evidence from HITS-CLIP, PMID 23597149 (3):
- Ddx3x (DEAD box helicase 3, X-linked)
- Pbx1 (pre B cell leukemia homeobox 1)
- Nudcd3 (NudC domain containing 3)

Weak evidence from HITS-CLIP, PMID 25083871 (84):
Arid3b, Cxxc5, Six6, Ephb2, Med28, Sod2, Tnfaip6, Rcor3, Faxc, Klf12, Rras2, Camkk2, Dck, Sall1, Cts8, Gpkow, Cbfa2t3, Grhl1, Csnk1e, Extl1, Zfp106, Smad7, Bbx, Cdh12, Ankrd28,
Zfp945, Kmt2a, Hoxc4, Aim2, Arhgef18, Atp1b3, Usp54, Zic1, Fam163a, Dennd5b, Dcaf17, Dtna, Kpna1, Dcun1d1, Prkar2a, Tcp11l2, 2010106E10Rik, Slit3, Spp1, Slc16a6, Cep170, Kdm5d, Tmem33, Rassf9, Lrrtm4,
Id1, Foxa1, Fzd6, Mllt3, Pgpep1, Dmd, Coa5, Hnrnpul2, Zbtb8b, Slc8a1, Skor1, Lhfpl4, Noc3l, Foxc2, Zfp619, Srrm4, Atp2b2, Ercc6, Npr3, Robo1, Zbtb34, Ranbp3l, Pkia, Agtr1b, Rnd1,
Ttyh1, Adamts5, Gm5464, Arl5a, Pole4, Jph1, Gata1, Cdc37l1, Gpr107
